Kinetic measurements of one enzymatic reaction
Lactococcus lactis subsp. cremoris: membrane alanyl aminopeptidase (EC 3.4.11.2), pepN (P0C2T8). Source: A study of the substrate specificity of aminopeptidase N from Lactococcus lactis subsp. cremoris Wg2 (PMID 8579823).
  - forward direction; recombinant; pH 7.2, 36 °C; concentration(Lys-Phe-(Gly)6) 0 to 0.001 M, Km(Lys-Phe-(Gly)6) 0.00056 M, concentration(unknown compound) 6.667e-09 katal l^-1

Reaction: H2O + Lys-Phe-(Gly)6 <-> Lysine + Phe-(Gly)6 (SABIO-RK)